A compound

Properties:
* Formula: C52H68N8O15
* Exact mass: 1044.4804
* Mol weight: 1045.14
* Sequence: 0 Hpl  1 Gln  2 Thr  3 Tyr  4 Ahp  5 Thr  6 Phe  7 Ile (Cyclization: 2-7)
* Type: NRP
* Organism: Microcystis aeruginosa M228

Name of this compound: Aeruginopeptin 228A
KEGG compound C15746

Comment:
* 6 Phe is modified by N-methyl. (i.e. N-Methylphenylalanine, MePhe)

Cross-references:
* PubChem: 47205072
* ChEBI: 80074
* KNApSAcK: C00031564
* J-GLOBAL: J2.795.929F
